Reaction: (indol-3-yl)acetate = indole-3-carboxylate
Not balanced or not checked.
Compounds:
- (indol-3-yl)acetate (MNXM383; chebi:30854), C10H8NO2, charge -1, SMILES O=C([O-])CC1=CNC2=C1C=CC=C2
- indole-3-carboxylate (MNXM4016; chebi:62448), C9H6NO2, charge -1, SMILES O=C([O-])C1=CNC2=C1C=CC=C2

The same reaction in each source database:
- MetaCyc: (indol-3-yl)acetate => indole-3-carboxylate
- ModelSEED: Indoleacetate = Indole-3-carboxylate

Names: RXN-12206.c

Source identifiers: MetaCyc RXN-12206, ModelSEED rxn22529
MetaNetX MNXR117413
